4-(5-benzo(1,3)dioxol-5-yl-4-pyridin-2-yl-1H-imidazol-2-yl)benzamide (part 45 of 119)
Homo sapiens, Comparative Toxicogenomics Database, MeSH C459179

- [NOG protein co-treated with p-Chloromercuribenzoic Acid co-treated with dorsomorphin co-treated with 4-(5-benzo(1,3)dioxol-5-yl-4-pyridin-2-yl-1H-imidazol-2-yl)benzamide] results in increased expression of GADD45A mRNA (PMID 27188386)
- [NOG protein co-treated with Phenylmercuric Acetate co-treated with dorsomorphin co-treated with 4-(5-benzo(1,3)dioxol-5-yl-4-pyridin-2-yl-1H-imidazol-2-yl)benzamide] results in increased expression of GADD45A mRNA (PMID 27188386)
- [NOG protein co-treated with trichostatin A co-treated with dorsomorphin co-treated with 4-(5-benzo(1,3)dioxol-5-yl-4-pyridin-2-yl-1H-imidazol-2-yl)benzamide] results in increased expression of GADD45A mRNA (PMID 27188386)
- [NOG protein co-treated with Valproic Acid co-treated with dorsomorphin co-treated with 4-(5-benzo(1,3)dioxol-5-yl-4-pyridin-2-yl-1H-imidazol-2-yl)benzamide] results in increased expression of GADD45A mRNA (PMID 27188386)
- [NOG protein co-treated with entinostat co-treated with dorsomorphin co-treated with 4-(5-benzo(1,3)dioxol-5-yl-4-pyridin-2-yl-1H-imidazol-2-yl)benzamide] results in increased expression of GADD45B mRNA (PMID 27188386)
- [NOG protein co-treated with mercuric bromide co-treated with dorsomorphin co-treated with 4-(5-benzo(1,3)dioxol-5-yl-4-pyridin-2-yl-1H-imidazol-2-yl)benzamide] results in increased expression of GADD45B mRNA (PMID 27188386)
- [NOG protein co-treated with Panobinostat co-treated with dorsomorphin co-treated with 4-(5-benzo(1,3)dioxol-5-yl-4-pyridin-2-yl-1H-imidazol-2-yl)benzamide] results in increased expression of GADD45B mRNA (PMID 27188386)
- [NOG protein co-treated with p-Chloromercuribenzoic Acid co-treated with dorsomorphin co-treated with 4-(5-benzo(1,3)dioxol-5-yl-4-pyridin-2-yl-1H-imidazol-2-yl)benzamide] results in increased expression of GADD45B mRNA (PMID 27188386)
- [NOG protein co-treated with Phenylmercuric Acetate co-treated with dorsomorphin co-treated with 4-(5-benzo(1,3)dioxol-5-yl-4-pyridin-2-yl-1H-imidazol-2-yl)benzamide] results in increased expression of GADD45B mRNA (PMID 27188386)
- [NOG protein co-treated with trichostatin A co-treated with dorsomorphin co-treated with 4-(5-benzo(1,3)dioxol-5-yl-4-pyridin-2-yl-1H-imidazol-2-yl)benzamide] results in increased expression of GADD45B mRNA (PMID 27188386)
- [NOG protein co-treated with Phenylmercuric Acetate co-treated with dorsomorphin co-treated with 4-(5-benzo(1,3)dioxol-5-yl-4-pyridin-2-yl-1H-imidazol-2-yl)benzamide] results in increased expression of GADD45G mRNA (PMID 27188386)
- [NOG protein co-treated with entinostat co-treated with dorsomorphin co-treated with 4-(5-benzo(1,3)dioxol-5-yl-4-pyridin-2-yl-1H-imidazol-2-yl)benzamide] results in increased expression of GAL mRNA (PMID 27188386)
- [NOG protein co-treated with mercuric bromide co-treated with dorsomorphin co-treated with 4-(5-benzo(1,3)dioxol-5-yl-4-pyridin-2-yl-1H-imidazol-2-yl)benzamide] results in decreased expression of GAL mRNA (PMID 27188386)
- [NOG protein co-treated with p-Chloromercuribenzoic Acid co-treated with dorsomorphin co-treated with 4-(5-benzo(1,3)dioxol-5-yl-4-pyridin-2-yl-1H-imidazol-2-yl)benzamide] results in decreased expression of GAL mRNA (PMID 27188386)
- [NOG protein co-treated with Phenylmercuric Acetate co-treated with dorsomorphin co-treated with 4-(5-benzo(1,3)dioxol-5-yl-4-pyridin-2-yl-1H-imidazol-2-yl)benzamide] results in decreased expression of GAL mRNA (PMID 27188386)
- [NOG protein co-treated with entinostat co-treated with dorsomorphin co-treated with 4-(5-benzo(1,3)dioxol-5-yl-4-pyridin-2-yl-1H-imidazol-2-yl)benzamide] results in decreased expression of GALC mRNA (PMID 27188386)
- [NOG protein co-treated with Phenylmercuric Acetate co-treated with dorsomorphin co-treated with 4-(5-benzo(1,3)dioxol-5-yl-4-pyridin-2-yl-1H-imidazol-2-yl)benzamide] results in increased expression of GALE mRNA (PMID 27188386)
- [NOG protein co-treated with Valproic Acid co-treated with dorsomorphin co-treated with 4-(5-benzo(1,3)dioxol-5-yl-4-pyridin-2-yl-1H-imidazol-2-yl)benzamide] results in increased expression of GALE mRNA (PMID 27188386)
- [NOG protein co-treated with mercuric bromide co-treated with dorsomorphin co-treated with 4-(5-benzo(1,3)dioxol-5-yl-4-pyridin-2-yl-1H-imidazol-2-yl)benzamide] results in decreased expression of GALNT10 mRNA (PMID 27188386)
- [NOG protein co-treated with p-Chloromercuribenzoic Acid co-treated with dorsomorphin co-treated with 4-(5-benzo(1,3)dioxol-5-yl-4-pyridin-2-yl-1H-imidazol-2-yl)benzamide] results in decreased expression of GALNT10 mRNA (PMID 27188386)
- [NOG protein co-treated with trichostatin A co-treated with dorsomorphin co-treated with 4-(5-benzo(1,3)dioxol-5-yl-4-pyridin-2-yl-1H-imidazol-2-yl)benzamide] results in decreased expression of GALNT10 mRNA (PMID 27188386)
- [NOG protein co-treated with Valproic Acid co-treated with dorsomorphin co-treated with 4-(5-benzo(1,3)dioxol-5-yl-4-pyridin-2-yl-1H-imidazol-2-yl)benzamide] results in decreased expression of GALNT10 mRNA (PMID 27188386)
- [NOG protein co-treated with Phenylmercuric Acetate co-treated with dorsomorphin co-treated with 4-(5-benzo(1,3)dioxol-5-yl-4-pyridin-2-yl-1H-imidazol-2-yl)benzamide] results in decreased expression of GALNT12 mRNA (PMID 27188386)
- [NOG protein co-treated with Valproic Acid co-treated with dorsomorphin co-treated with 4-(5-benzo(1,3)dioxol-5-yl-4-pyridin-2-yl-1H-imidazol-2-yl)benzamide] results in increased expression of GALNT13 mRNA (PMID 27188386)
- [NOG protein co-treated with mercuric bromide co-treated with dorsomorphin co-treated with 4-(5-benzo(1,3)dioxol-5-yl-4-pyridin-2-yl-1H-imidazol-2-yl)benzamide] results in decreased expression of GALNT14 mRNA (PMID 27188386)
- [NOG protein co-treated with p-Chloromercuribenzoic Acid co-treated with dorsomorphin co-treated with 4-(5-benzo(1,3)dioxol-5-yl-4-pyridin-2-yl-1H-imidazol-2-yl)benzamide] results in decreased expression of GALNT14 mRNA (PMID 27188386)
- [NOG protein co-treated with Phenylmercuric Acetate co-treated with dorsomorphin co-treated with 4-(5-benzo(1,3)dioxol-5-yl-4-pyridin-2-yl-1H-imidazol-2-yl)benzamide] results in decreased expression of GALNT14 mRNA (PMID 27188386)
- [NOG protein co-treated with Phenylmercuric Acetate co-treated with dorsomorphin co-treated with 4-(5-benzo(1,3)dioxol-5-yl-4-pyridin-2-yl-1H-imidazol-2-yl)benzamide] results in decreased expression of GALNT16 mRNA (PMID 27188386)
- [NOG protein co-treated with trichostatin A co-treated with dorsomorphin co-treated with 4-(5-benzo(1,3)dioxol-5-yl-4-pyridin-2-yl-1H-imidazol-2-yl)benzamide] results in decreased expression of GALNT16 mRNA (PMID 27188386)
- [NOG protein co-treated with Valproic Acid co-treated with dorsomorphin co-treated with 4-(5-benzo(1,3)dioxol-5-yl-4-pyridin-2-yl-1H-imidazol-2-yl)benzamide] results in decreased expression of GALNT17 mRNA (PMID 27188386)
- [NOG protein co-treated with Panobinostat co-treated with dorsomorphin co-treated with 4-(5-benzo(1,3)dioxol-5-yl-4-pyridin-2-yl-1H-imidazol-2-yl)benzamide] results in increased expression of GALNT18 mRNA (PMID 27188386)
- [NOG protein co-treated with Phenylmercuric Acetate co-treated with dorsomorphin co-treated with 4-(5-benzo(1,3)dioxol-5-yl-4-pyridin-2-yl-1H-imidazol-2-yl)benzamide] results in decreased expression of GALNT18 mRNA (PMID 27188386)
- [NOG protein co-treated with Valproic Acid co-treated with dorsomorphin co-treated with 4-(5-benzo(1,3)dioxol-5-yl-4-pyridin-2-yl-1H-imidazol-2-yl)benzamide] results in increased expression of GALNT18 mRNA (PMID 27188386)
- [NOG protein co-treated with Phenylmercuric Acetate co-treated with dorsomorphin co-treated with 4-(5-benzo(1,3)dioxol-5-yl-4-pyridin-2-yl-1H-imidazol-2-yl)benzamide] results in increased expression of GALNT2 mRNA (PMID 27188386)
- [NOG protein co-treated with Valproic Acid co-treated with dorsomorphin co-treated with 4-(5-benzo(1,3)dioxol-5-yl-4-pyridin-2-yl-1H-imidazol-2-yl)benzamide] results in increased expression of GALNT2 mRNA (PMID 27188386)
- [NOG protein co-treated with belinostat co-treated with dorsomorphin co-treated with 4-(5-benzo(1,3)dioxol-5-yl-4-pyridin-2-yl-1H-imidazol-2-yl)benzamide] results in increased expression of GALNT3 mRNA (PMID 27188386)
- [NOG protein co-treated with entinostat co-treated with dorsomorphin co-treated with 4-(5-benzo(1,3)dioxol-5-yl-4-pyridin-2-yl-1H-imidazol-2-yl)benzamide] results in increased expression of GALNT3 mRNA (PMID 27188386)
- [NOG protein co-treated with mercuric bromide co-treated with dorsomorphin co-treated with 4-(5-benzo(1,3)dioxol-5-yl-4-pyridin-2-yl-1H-imidazol-2-yl)benzamide] results in increased expression of GALNT3 mRNA (PMID 27188386)
- [NOG protein co-treated with Panobinostat co-treated with dorsomorphin co-treated with 4-(5-benzo(1,3)dioxol-5-yl-4-pyridin-2-yl-1H-imidazol-2-yl)benzamide] results in increased expression of GALNT3 mRNA (PMID 27188386)
- [NOG protein co-treated with p-Chloromercuribenzoic Acid co-treated with dorsomorphin co-treated with 4-(5-benzo(1,3)dioxol-5-yl-4-pyridin-2-yl-1H-imidazol-2-yl)benzamide] results in increased expression of GALNT3 mRNA (PMID 27188386)
- [NOG protein co-treated with Phenylmercuric Acetate co-treated with dorsomorphin co-treated with 4-(5-benzo(1,3)dioxol-5-yl-4-pyridin-2-yl-1H-imidazol-2-yl)benzamide] results in increased expression of GALNT3 mRNA (PMID 27188386)
- [NOG protein co-treated with trichostatin A co-treated with dorsomorphin co-treated with 4-(5-benzo(1,3)dioxol-5-yl-4-pyridin-2-yl-1H-imidazol-2-yl)benzamide] results in increased expression of GALNT3 mRNA (PMID 27188386)
- [NOG protein co-treated with Valproic Acid co-treated with dorsomorphin co-treated with 4-(5-benzo(1,3)dioxol-5-yl-4-pyridin-2-yl-1H-imidazol-2-yl)benzamide] results in increased expression of GALNT3 mRNA (PMID 27188386)
- [NOG protein co-treated with Vorinostat co-treated with dorsomorphin co-treated with 4-(5-benzo(1,3)dioxol-5-yl-4-pyridin-2-yl-1H-imidazol-2-yl)benzamide] results in increased expression of GALNT3 mRNA (PMID 27188386)
- [NOG protein co-treated with entinostat co-treated with dorsomorphin co-treated with 4-(5-benzo(1,3)dioxol-5-yl-4-pyridin-2-yl-1H-imidazol-2-yl)benzamide] results in increased expression of GALNT6 mRNA (PMID 27188386)
- [NOG protein co-treated with entinostat co-treated with dorsomorphin co-treated with 4-(5-benzo(1,3)dioxol-5-yl-4-pyridin-2-yl-1H-imidazol-2-yl)benzamide] results in decreased expression of GALP mRNA (PMID 27188386)
- [NOG protein co-treated with Phenylmercuric Acetate co-treated with dorsomorphin co-treated with 4-(5-benzo(1,3)dioxol-5-yl-4-pyridin-2-yl-1H-imidazol-2-yl)benzamide] results in decreased expression of GALP mRNA (PMID 27188386)
- [NOG protein co-treated with trichostatin A co-treated with dorsomorphin co-treated with 4-(5-benzo(1,3)dioxol-5-yl-4-pyridin-2-yl-1H-imidazol-2-yl)benzamide] results in decreased expression of GALP mRNA (PMID 27188386)
- [NOG protein co-treated with Phenylmercuric Acetate co-treated with dorsomorphin co-treated with 4-(5-benzo(1,3)dioxol-5-yl-4-pyridin-2-yl-1H-imidazol-2-yl)benzamide] results in increased expression of GALR1 mRNA (PMID 27188386)
- [NOG protein co-treated with belinostat co-treated with dorsomorphin co-treated with 4-(5-benzo(1,3)dioxol-5-yl-4-pyridin-2-yl-1H-imidazol-2-yl)benzamide] results in increased expression of GAP43 mRNA (PMID 27188386)
- [NOG protein co-treated with entinostat co-treated with dorsomorphin co-treated with 4-(5-benzo(1,3)dioxol-5-yl-4-pyridin-2-yl-1H-imidazol-2-yl)benzamide] results in increased expression of GAP43 mRNA (PMID 27188386)
- [NOG protein co-treated with Panobinostat co-treated with dorsomorphin co-treated with 4-(5-benzo(1,3)dioxol-5-yl-4-pyridin-2-yl-1H-imidazol-2-yl)benzamide] results in increased expression of GAP43 mRNA (PMID 27188386)
- [NOG protein co-treated with trichostatin A co-treated with dorsomorphin co-treated with 4-(5-benzo(1,3)dioxol-5-yl-4-pyridin-2-yl-1H-imidazol-2-yl)benzamide] results in increased expression of GAP43 mRNA (PMID 27188386)
- [NOG protein co-treated with Valproic Acid co-treated with dorsomorphin co-treated with 4-(5-benzo(1,3)dioxol-5-yl-4-pyridin-2-yl-1H-imidazol-2-yl)benzamide] results in increased expression of GAP43 mRNA (PMID 27188386)
- [NOG protein co-treated with Vorinostat co-treated with dorsomorphin co-treated with 4-(5-benzo(1,3)dioxol-5-yl-4-pyridin-2-yl-1H-imidazol-2-yl)benzamide] results in increased expression of GAP43 mRNA (PMID 27188386)
- [NOG protein co-treated with Phenylmercuric Acetate co-treated with dorsomorphin co-treated with 4-(5-benzo(1,3)dioxol-5-yl-4-pyridin-2-yl-1H-imidazol-2-yl)benzamide] results in decreased expression of GARIN1B mRNA (PMID 27188386)
- [NOG protein co-treated with trichostatin A co-treated with dorsomorphin co-treated with 4-(5-benzo(1,3)dioxol-5-yl-4-pyridin-2-yl-1H-imidazol-2-yl)benzamide] results in decreased expression of GARIN1B mRNA (PMID 27188386)
- [NOG protein co-treated with Valproic Acid co-treated with dorsomorphin co-treated with 4-(5-benzo(1,3)dioxol-5-yl-4-pyridin-2-yl-1H-imidazol-2-yl)benzamide] results in decreased expression of GARIN1B mRNA (PMID 27188386)
- [NOG protein co-treated with entinostat co-treated with dorsomorphin co-treated with 4-(5-benzo(1,3)dioxol-5-yl-4-pyridin-2-yl-1H-imidazol-2-yl)benzamide] results in increased expression of GARIN5A mRNA (PMID 27188386)
- [NOG protein co-treated with p-Chloromercuribenzoic Acid co-treated with dorsomorphin co-treated with 4-(5-benzo(1,3)dioxol-5-yl-4-pyridin-2-yl-1H-imidazol-2-yl)benzamide] results in increased expression of GARS1 mRNA (PMID 27188386)
- [NOG protein co-treated with entinostat co-treated with dorsomorphin co-treated with 4-(5-benzo(1,3)dioxol-5-yl-4-pyridin-2-yl-1H-imidazol-2-yl)benzamide] results in decreased expression of GAS1 mRNA (PMID 27188386)
- [NOG protein co-treated with mercuric bromide co-treated with dorsomorphin co-treated with 4-(5-benzo(1,3)dioxol-5-yl-4-pyridin-2-yl-1H-imidazol-2-yl)benzamide] results in decreased expression of GAS1 mRNA (PMID 27188386)
- [NOG protein co-treated with p-Chloromercuribenzoic Acid co-treated with dorsomorphin co-treated with 4-(5-benzo(1,3)dioxol-5-yl-4-pyridin-2-yl-1H-imidazol-2-yl)benzamide] results in decreased expression of GAS1 mRNA (PMID 27188386)
- [NOG protein co-treated with Phenylmercuric Acetate co-treated with dorsomorphin co-treated with 4-(5-benzo(1,3)dioxol-5-yl-4-pyridin-2-yl-1H-imidazol-2-yl)benzamide] results in decreased expression of GAS1 mRNA (PMID 27188386)
- [NOG protein co-treated with Valproic Acid co-treated with dorsomorphin co-treated with 4-(5-benzo(1,3)dioxol-5-yl-4-pyridin-2-yl-1H-imidazol-2-yl)benzamide] results in increased expression of GAS2 mRNA (PMID 27188386)
- [NOG protein co-treated with mercuric bromide co-treated with dorsomorphin co-treated with 4-(5-benzo(1,3)dioxol-5-yl-4-pyridin-2-yl-1H-imidazol-2-yl)benzamide] results in decreased expression of GAS2L1 mRNA (PMID 27188386)
- [NOG protein co-treated with trichostatin A co-treated with dorsomorphin co-treated with 4-(5-benzo(1,3)dioxol-5-yl-4-pyridin-2-yl-1H-imidazol-2-yl)benzamide] results in increased expression of GAS5 mRNA (PMID 27188386)
- [NOG protein co-treated with Valproic Acid co-treated with dorsomorphin co-treated with 4-(5-benzo(1,3)dioxol-5-yl-4-pyridin-2-yl-1H-imidazol-2-yl)benzamide] results in increased expression of GAS5 mRNA (PMID 27188386)
- [NOG protein co-treated with Phenylmercuric Acetate co-treated with dorsomorphin co-treated with 4-(5-benzo(1,3)dioxol-5-yl-4-pyridin-2-yl-1H-imidazol-2-yl)benzamide] results in increased expression of GAS6 mRNA (PMID 27188386)
- [NOG protein co-treated with Panobinostat co-treated with dorsomorphin co-treated with 4-(5-benzo(1,3)dioxol-5-yl-4-pyridin-2-yl-1H-imidazol-2-yl)benzamide] results in increased expression of GAS7 mRNA (PMID 27188386)
- [NOG protein co-treated with Phenylmercuric Acetate co-treated with dorsomorphin co-treated with 4-(5-benzo(1,3)dioxol-5-yl-4-pyridin-2-yl-1H-imidazol-2-yl)benzamide] results in increased expression of GAS7 mRNA (PMID 27188386)
- [NOG protein co-treated with Valproic Acid co-treated with dorsomorphin co-treated with 4-(5-benzo(1,3)dioxol-5-yl-4-pyridin-2-yl-1H-imidazol-2-yl)benzamide] results in increased expression of GAS7 mRNA (PMID 27188386)
- [NOG protein co-treated with Vorinostat co-treated with dorsomorphin co-treated with 4-(5-benzo(1,3)dioxol-5-yl-4-pyridin-2-yl-1H-imidazol-2-yl)benzamide] results in decreased expression of GAS7 mRNA (PMID 27188386)
- [NOG protein co-treated with entinostat co-treated with dorsomorphin co-treated with 4-(5-benzo(1,3)dioxol-5-yl-4-pyridin-2-yl-1H-imidazol-2-yl)benzamide] results in decreased expression of GASK1A mRNA (PMID 27188386)
- [NOG protein co-treated with Phenylmercuric Acetate co-treated with dorsomorphin co-treated with 4-(5-benzo(1,3)dioxol-5-yl-4-pyridin-2-yl-1H-imidazol-2-yl)benzamide] results in decreased expression of GASK1A mRNA (PMID 27188386)
- [NOG protein co-treated with mercuric bromide co-treated with dorsomorphin co-treated with 4-(5-benzo(1,3)dioxol-5-yl-4-pyridin-2-yl-1H-imidazol-2-yl)benzamide] results in increased expression of GASK1B mRNA (PMID 27188386)
- [NOG protein co-treated with Phenylmercuric Acetate co-treated with dorsomorphin co-treated with 4-(5-benzo(1,3)dioxol-5-yl-4-pyridin-2-yl-1H-imidazol-2-yl)benzamide] results in increased expression of GASK1B mRNA (PMID 27188386)
- [NOG protein co-treated with entinostat co-treated with dorsomorphin co-treated with 4-(5-benzo(1,3)dioxol-5-yl-4-pyridin-2-yl-1H-imidazol-2-yl)benzamide] results in increased expression of GATA2 mRNA (PMID 27188386)
- [NOG protein co-treated with mercuric bromide co-treated with dorsomorphin co-treated with 4-(5-benzo(1,3)dioxol-5-yl-4-pyridin-2-yl-1H-imidazol-2-yl)benzamide] results in increased expression of GATA2 mRNA (PMID 27188386)
- [NOG protein co-treated with Panobinostat co-treated with dorsomorphin co-treated with 4-(5-benzo(1,3)dioxol-5-yl-4-pyridin-2-yl-1H-imidazol-2-yl)benzamide] results in increased expression of GATA2 mRNA (PMID 27188386)
- [NOG protein co-treated with p-Chloromercuribenzoic Acid co-treated with dorsomorphin co-treated with 4-(5-benzo(1,3)dioxol-5-yl-4-pyridin-2-yl-1H-imidazol-2-yl)benzamide] results in increased expression of GATA2 mRNA (PMID 27188386)
- [NOG protein co-treated with Phenylmercuric Acetate co-treated with dorsomorphin co-treated with 4-(5-benzo(1,3)dioxol-5-yl-4-pyridin-2-yl-1H-imidazol-2-yl)benzamide] results in increased expression of GATA2 mRNA (PMID 27188386)
- [NOG protein co-treated with trichostatin A co-treated with dorsomorphin co-treated with 4-(5-benzo(1,3)dioxol-5-yl-4-pyridin-2-yl-1H-imidazol-2-yl)benzamide] results in increased expression of GATA2 mRNA (PMID 27188386)
- [NOG protein co-treated with Valproic Acid co-treated with dorsomorphin co-treated with 4-(5-benzo(1,3)dioxol-5-yl-4-pyridin-2-yl-1H-imidazol-2-yl)benzamide] results in increased expression of GATA2 mRNA (PMID 27188386)
- [NOG protein co-treated with belinostat co-treated with dorsomorphin co-treated with 4-(5-benzo(1,3)dioxol-5-yl-4-pyridin-2-yl-1H-imidazol-2-yl)benzamide] results in increased expression of GATA3 mRNA (PMID 27188386)
- [NOG protein co-treated with entinostat co-treated with dorsomorphin co-treated with 4-(5-benzo(1,3)dioxol-5-yl-4-pyridin-2-yl-1H-imidazol-2-yl)benzamide] results in increased expression of GATA3 mRNA (PMID 27188386)
- [NOG protein co-treated with mercuric bromide co-treated with dorsomorphin co-treated with 4-(5-benzo(1,3)dioxol-5-yl-4-pyridin-2-yl-1H-imidazol-2-yl)benzamide] results in increased expression of GATA3 mRNA (PMID 27188386)
- [NOG protein co-treated with Panobinostat co-treated with dorsomorphin co-treated with 4-(5-benzo(1,3)dioxol-5-yl-4-pyridin-2-yl-1H-imidazol-2-yl)benzamide] results in increased expression of GATA3 mRNA (PMID 27188386)
- [NOG protein co-treated with p-Chloromercuribenzoic Acid co-treated with dorsomorphin co-treated with 4-(5-benzo(1,3)dioxol-5-yl-4-pyridin-2-yl-1H-imidazol-2-yl)benzamide] results in increased expression of GATA3 mRNA (PMID 27188386)
- [NOG protein co-treated with Phenylmercuric Acetate co-treated with dorsomorphin co-treated with 4-(5-benzo(1,3)dioxol-5-yl-4-pyridin-2-yl-1H-imidazol-2-yl)benzamide] results in increased expression of GATA3 mRNA (PMID 27188386)
- [NOG protein co-treated with trichostatin A co-treated with dorsomorphin co-treated with 4-(5-benzo(1,3)dioxol-5-yl-4-pyridin-2-yl-1H-imidazol-2-yl)benzamide] results in increased expression of GATA3 mRNA (PMID 27188386)
- [NOG protein co-treated with Valproic Acid co-treated with dorsomorphin co-treated with 4-(5-benzo(1,3)dioxol-5-yl-4-pyridin-2-yl-1H-imidazol-2-yl)benzamide] results in increased expression of GATA3 mRNA (PMID 27188386)
- [NOG protein co-treated with Vorinostat co-treated with dorsomorphin co-treated with 4-(5-benzo(1,3)dioxol-5-yl-4-pyridin-2-yl-1H-imidazol-2-yl)benzamide] results in increased expression of GATA3 mRNA (PMID 27188386)
- [NOG protein co-treated with Panobinostat co-treated with dorsomorphin co-treated with 4-(5-benzo(1,3)dioxol-5-yl-4-pyridin-2-yl-1H-imidazol-2-yl)benzamide] results in decreased expression of GATA4 mRNA (PMID 27188386)
- [NOG protein co-treated with Valproic Acid co-treated with dorsomorphin co-treated with 4-(5-benzo(1,3)dioxol-5-yl-4-pyridin-2-yl-1H-imidazol-2-yl)benzamide] results in increased expression of GATA5 mRNA (PMID 27188386)
- [4-(5-benzo(1,3)dioxol-5-yl-4-pyridin-2-yl-1H-imidazol-2-yl)benzamide co-treated with Tretinoin] inhibits the reaction [Chir 99021 results in increased expression of GATA6 mRNA] (PMID 31711903)
- 4-(5-benzo(1,3)dioxol-5-yl-4-pyridin-2-yl-1H-imidazol-2-yl)benzamide inhibits the reaction [Chir 99021 results in increased expression of GATA6 mRNA] (PMID 31711903)
- [NOG protein co-treated with mercuric bromide co-treated with dorsomorphin co-treated with 4-(5-benzo(1,3)dioxol-5-yl-4-pyridin-2-yl-1H-imidazol-2-yl)benzamide] results in increased expression of GATA6 mRNA (PMID 27188386)
- [NOG protein co-treated with Panobinostat co-treated with dorsomorphin co-treated with 4-(5-benzo(1,3)dioxol-5-yl-4-pyridin-2-yl-1H-imidazol-2-yl)benzamide] results in increased expression of GATA6 mRNA (PMID 27188386)
- [NOG protein co-treated with Phenylmercuric Acetate co-treated with dorsomorphin co-treated with 4-(5-benzo(1,3)dioxol-5-yl-4-pyridin-2-yl-1H-imidazol-2-yl)benzamide] results in increased expression of GATA6 mRNA (PMID 27188386)
- [NOG protein co-treated with Valproic Acid co-treated with dorsomorphin co-treated with 4-(5-benzo(1,3)dioxol-5-yl-4-pyridin-2-yl-1H-imidazol-2-yl)benzamide] results in increased expression of GATA6 mRNA (PMID 27188386)
- [NOG protein co-treated with methylmercuric chloride co-treated with dorsomorphin co-treated with 4-(5-benzo(1,3)dioxol-5-yl-4-pyridin-2-yl-1H-imidazol-2-yl)benzamide] results in increased expression of GATAD2A mRNA (PMID 27188386)
- [NOG protein co-treated with Phenylmercuric Acetate co-treated with dorsomorphin co-treated with 4-(5-benzo(1,3)dioxol-5-yl-4-pyridin-2-yl-1H-imidazol-2-yl)benzamide] results in decreased expression of GATAD2B mRNA (PMID 27188386)
- [NOG protein co-treated with trichostatin A co-treated with dorsomorphin co-treated with 4-(5-benzo(1,3)dioxol-5-yl-4-pyridin-2-yl-1H-imidazol-2-yl)benzamide] results in decreased expression of GATAD2B mRNA (PMID 27188386)
- [NOG protein co-treated with Valproic Acid co-treated with dorsomorphin co-treated with 4-(5-benzo(1,3)dioxol-5-yl-4-pyridin-2-yl-1H-imidazol-2-yl)benzamide] results in decreased expression of GATAD2B mRNA (PMID 27188386)
- [NOG protein co-treated with Phenylmercuric Acetate co-treated with dorsomorphin co-treated with 4-(5-benzo(1,3)dioxol-5-yl-4-pyridin-2-yl-1H-imidazol-2-yl)benzamide] results in decreased expression of GATM mRNA (PMID 27188386)
- [NOG protein co-treated with trichostatin A co-treated with dorsomorphin co-treated with 4-(5-benzo(1,3)dioxol-5-yl-4-pyridin-2-yl-1H-imidazol-2-yl)benzamide] results in decreased expression of GATM mRNA (PMID 27188386)
- [NOG protein co-treated with Phenylmercuric Acetate co-treated with dorsomorphin co-treated with 4-(5-benzo(1,3)dioxol-5-yl-4-pyridin-2-yl-1H-imidazol-2-yl)benzamide] results in increased expression of GBA1LP mRNA (PMID 27188386)
- [NOG protein co-treated with Phenylmercuric Acetate co-treated with dorsomorphin co-treated with 4-(5-benzo(1,3)dioxol-5-yl-4-pyridin-2-yl-1H-imidazol-2-yl)benzamide] results in increased expression of GBE1 mRNA (PMID 27188386)
- [NOG protein co-treated with entinostat co-treated with dorsomorphin co-treated with 4-(5-benzo(1,3)dioxol-5-yl-4-pyridin-2-yl-1H-imidazol-2-yl)benzamide] results in increased expression of GBX2 mRNA (PMID 27188386)
- [NOG protein co-treated with Panobinostat co-treated with dorsomorphin co-treated with 4-(5-benzo(1,3)dioxol-5-yl-4-pyridin-2-yl-1H-imidazol-2-yl)benzamide] results in increased expression of GBX2 mRNA (PMID 27188386)
- [NOG protein co-treated with Valproic Acid co-treated with dorsomorphin co-treated with 4-(5-benzo(1,3)dioxol-5-yl-4-pyridin-2-yl-1H-imidazol-2-yl)benzamide] results in increased expression of GBX2 mRNA (PMID 27188386)
- [NOG protein co-treated with Phenylmercuric Acetate co-treated with dorsomorphin co-treated with 4-(5-benzo(1,3)dioxol-5-yl-4-pyridin-2-yl-1H-imidazol-2-yl)benzamide] results in increased expression of GCC2 mRNA (PMID 27188386)
- [NOG protein co-treated with Valproic Acid co-treated with dorsomorphin co-treated with 4-(5-benzo(1,3)dioxol-5-yl-4-pyridin-2-yl-1H-imidazol-2-yl)benzamide] results in increased expression of GCH1 mRNA (PMID 27188386)
- [NOG protein co-treated with entinostat co-treated with dorsomorphin co-treated with 4-(5-benzo(1,3)dioxol-5-yl-4-pyridin-2-yl-1H-imidazol-2-yl)benzamide] results in increased expression of GCHFR mRNA (PMID 27188386)
- [NOG protein co-treated with Panobinostat co-treated with dorsomorphin co-treated with 4-(5-benzo(1,3)dioxol-5-yl-4-pyridin-2-yl-1H-imidazol-2-yl)benzamide] results in increased expression of GCHFR mRNA (PMID 27188386)
- [NOG protein co-treated with Phenylmercuric Acetate co-treated with dorsomorphin co-treated with 4-(5-benzo(1,3)dioxol-5-yl-4-pyridin-2-yl-1H-imidazol-2-yl)benzamide] results in increased expression of GCHFR mRNA (PMID 27188386)
- [NOG protein co-treated with Valproic Acid co-treated with dorsomorphin co-treated with 4-(5-benzo(1,3)dioxol-5-yl-4-pyridin-2-yl-1H-imidazol-2-yl)benzamide] results in increased expression of GCHFR mRNA (PMID 27188386)
- [NOG protein co-treated with mercuric bromide co-treated with dorsomorphin co-treated with 4-(5-benzo(1,3)dioxol-5-yl-4-pyridin-2-yl-1H-imidazol-2-yl)benzamide] results in increased expression of GCLC mRNA (PMID 27188386)
- [NOG protein co-treated with p-Chloromercuribenzoic Acid co-treated with dorsomorphin co-treated with 4-(5-benzo(1,3)dioxol-5-yl-4-pyridin-2-yl-1H-imidazol-2-yl)benzamide] results in increased expression of GCLC mRNA (PMID 27188386)
- [NOG protein co-treated with Phenylmercuric Acetate co-treated with dorsomorphin co-treated with 4-(5-benzo(1,3)dioxol-5-yl-4-pyridin-2-yl-1H-imidazol-2-yl)benzamide] results in increased expression of GCLC mRNA (PMID 27188386)
- [NOG protein co-treated with entinostat co-treated with dorsomorphin co-treated with 4-(5-benzo(1,3)dioxol-5-yl-4-pyridin-2-yl-1H-imidazol-2-yl)benzamide] results in increased expression of GCLM mRNA (PMID 27188386)
- [NOG protein co-treated with mercuric bromide co-treated with dorsomorphin co-treated with 4-(5-benzo(1,3)dioxol-5-yl-4-pyridin-2-yl-1H-imidazol-2-yl)benzamide] results in increased expression of GCLM mRNA (PMID 27188386)
- [NOG protein co-treated with Mercuric Chloride co-treated with dorsomorphin co-treated with 4-(5-benzo(1,3)dioxol-5-yl-4-pyridin-2-yl-1H-imidazol-2-yl)benzamide] results in increased expression of GCLM mRNA (PMID 27188386)
- [NOG protein co-treated with methylmercuric chloride co-treated with dorsomorphin co-treated with 4-(5-benzo(1,3)dioxol-5-yl-4-pyridin-2-yl-1H-imidazol-2-yl)benzamide] results in increased expression of GCLM mRNA (PMID 27188386)
- [NOG protein co-treated with p-Chloromercuribenzoic Acid co-treated with dorsomorphin co-treated with 4-(5-benzo(1,3)dioxol-5-yl-4-pyridin-2-yl-1H-imidazol-2-yl)benzamide] results in increased expression of GCLM mRNA (PMID 27188386)
- [NOG protein co-treated with Phenylmercuric Acetate co-treated with dorsomorphin co-treated with 4-(5-benzo(1,3)dioxol-5-yl-4-pyridin-2-yl-1H-imidazol-2-yl)benzamide] results in increased expression of GCLM mRNA (PMID 27188386)
- [NOG protein co-treated with Valproic Acid co-treated with dorsomorphin co-treated with 4-(5-benzo(1,3)dioxol-5-yl-4-pyridin-2-yl-1H-imidazol-2-yl)benzamide] results in increased expression of GCLM mRNA (PMID 27188386)
- [NOG protein co-treated with mercuric bromide co-treated with dorsomorphin co-treated with 4-(5-benzo(1,3)dioxol-5-yl-4-pyridin-2-yl-1H-imidazol-2-yl)benzamide] results in increased expression of GCNA mRNA (PMID 27188386)
- [NOG protein co-treated with mercuric bromide co-treated with dorsomorphin co-treated with 4-(5-benzo(1,3)dioxol-5-yl-4-pyridin-2-yl-1H-imidazol-2-yl)benzamide] results in decreased expression of GCNT1 mRNA (PMID 27188386)
- [NOG protein co-treated with p-Chloromercuribenzoic Acid co-treated with dorsomorphin co-treated with 4-(5-benzo(1,3)dioxol-5-yl-4-pyridin-2-yl-1H-imidazol-2-yl)benzamide] results in decreased expression of GCNT1 mRNA (PMID 27188386)
- [NOG protein co-treated with Phenylmercuric Acetate co-treated with dorsomorphin co-treated with 4-(5-benzo(1,3)dioxol-5-yl-4-pyridin-2-yl-1H-imidazol-2-yl)benzamide] results in decreased expression of GCNT1 mRNA (PMID 27188386)
- [NOG protein co-treated with trichostatin A co-treated with dorsomorphin co-treated with 4-(5-benzo(1,3)dioxol-5-yl-4-pyridin-2-yl-1H-imidazol-2-yl)benzamide] results in decreased expression of GCNT1 mRNA (PMID 27188386)
